# CRABP2+RXRG
Organism: Homo sapiens

Ligands in cell-cell communication lists:
1. ALDH1A1 (Aldehyde dehydrogenase 1A1): listed by OmniPath ligrecextra
2. ALDH1A2 (Retinal dehydrogenase 2): listed by OmniPath ligrecextra
3. ALDH1A3 (Retinaldehyde dehydrogenase 3): listed by OmniPath ligrecextra